anti-sigma factor probable transmembrane sensor (PA0150)

Organism: Pseudomonas aeruginosa PAO1
Location: Periplasmic
Specific function: sigma factor antagonist activity